Category: Congenital muscular hypertrophy-cerebral syndrome
Organism: Homo sapiens
Source: DisGeNet, disease

Members (5):
1. BRD4, NIPBL, RAD21, SMC1A, SMC3